# protein C receptor, endothelial (EPCR)
KEGG ortholog K06557
Symbol: PROCR, CD201

[Pathways]
- Complement and coagulation cascades (map04610)

[Functional classification]
- KEGG Orthology (KO) > Brite Hierarchies > Protein families: signaling and cellular processes > CD molecules
- CD molecules > Proteins

[Genes in model organisms]
- Homo sapiens (human): PROCR
- Mus musculus (house mouse): Procr
- Rattus norvegicus (rat): Procr

[References]
- Fukudome K and Esmon CT. Identification, cloning, and regulation of a novel endothelial cell protein C/activated protein C receptor. J Biol Chem 269:26486-91 (1994) PMID:7929370
- Disse J et al. The endothelial protein C receptor supports tissue factor ternary coagulation initiation complex signaling through protease-activated receptors. J Biol Chem 286:5756-67 (2011) doi:10.1074/jbc.M110.201228
- Mohan Rao LV et al. Endothelial cell protein C receptor: a multiliganded and multifunctional receptor. Blood 124:1553-62 (2014) doi:10.1182/blood-2014-05-578328
